Relations of Homo sapiens FASTKD5 in Comparative Toxicogenomics Database, through Pathway Commons
Pathway Commons computed the links between genes from records about chemicals. Many just mean that two genes share a chemical or a treatment in the cited papers.

FASTKD5 has its expression controlled by PPARA [PMID 19710929].
FASTKD5 is affected by 2,2',4,4'-Tetrabromodiphenyl ether [PMID 19095052]; Delta(9)-tetrahydrocannabinol [PMID 29691375]; acrylamide [PMID 32763439]; atrazine [PMID 22378314]; copper(II) sulfate [PMID 19549813]; crocidolite asbestos [PMID 25351596]; cyclosporin A [PMID 20106945, 25562108, 27989131]; deguelin [PMID 33512557]; formaldehyde [PMID 20655997]; leflunomide [PMID 28988120]; perfluorooctanoic acid [PMID 26879310]; phenobarbital [PMID 19159669]; pirinixic acid [PMID 19710929]; resorcinol [PMID 22623647]; rotenone [PMID 29955902]; silicon dioxide [PMID 25351596]; temozolomide [PMID 31758290]; tunicamycin [PMID 29453283]; urethane [PMID 28818685]; valproic acid [PMID 23179753].